myristoyl-D-asparaginyl-butan-2-aminyl-malonyl-1-aminocyclopropane-1-carboxyl-acetyl-aminomethyl-1,3-thiazole-4-carboxy-2-(aminomethyl)-1,3-thiazole-4-carboxyl-[ClbK polyketide synthase] (cpd48643) in ModelSEED biochemistry

formula C55H84N11O17PR2S3, charge 0; SMILES *[NH2+][C@@H](COP(=O)([O-])OCC(C)(C)[C@@H](O)C(=O)NCCC(=O)NCCSC(=O)c1csc([C@H](N)C(=O)c2csc(CNC(=O)CC(=O)C3(NC(=O)CC(=O)CC[C@H](C)NC(=O)[C@@H](CC(N)=O)NC(=O)CCCCCCCCCCCCC)CC3)n2)n1)C(*)=O

MetaCyc C14-N-but-mal-Cyclo-Ac-G-C-G-C-ClbK-PKS

Formed in:
- NADP + myristoyl-D-asparaginyl-butan-2-aminyl-malonyl-1-aminocyclopropane-1-carboxyl-acetyl-aminomethyl-1,3-thiazole-4-carboxy-glycyl-[ClbK polyketide synthase] + L-cysteinyl-[ClbK polyketide synthase] <=> H2O + NADPH + 2 H+ + myristoyl-D-asparaginyl-butan-2-aminyl-malonyl-1-aminocyclopropane-1-carboxyl-acetyl-aminomethyl-1,3-thiazole-4-carboxy-2-(aminomethyl)-1,3-thiazole-4-carboxyl-[ClbK polyketide synthase] + a holo [ClbK polyketide synthase] (rxn58200)
Consumed in:
- aminomalonyl-[ClbO polyketide synthase] + myristoyl-D-asparaginyl-butan-2-aminyl-malonyl-1-aminocyclopropane-1-carboxyl-acetyl-aminomethyl-1,3-thiazole-4-carboxy-2-(aminomethyl)-1,3-thiazole-4-carboxyl-[ClbK polyketide synthase] <=> CO2 + myristoyl-D-asparaginyl-butan-2-aminyl-malonyl-1-aminocyclopropane-1-carboxyl-acetyl-aminomethyl-1,3-thiazole-4-carboxy-2-(aminomethyl)-1,3-thiazole-4-carboxyl-glycyl-[ClbO polyketide synthase] + a holo [ClbK polyketide synthase] (rxn57864)